Reaction: Acetyl-CoA + L-Carnitine <-> Coenzyme A + O-Acetyl-L-carnitine (SABIO-RK)

Homo sapiens: carnitine O-acetyltransferase (EC 2.3.1.7).
  - Acetyl-CoA + L-Carnitine => Coenzyme A + O-Acetyl-L-carnitine; rate law Michaelis-Menten; pH 8, 37 °C; Km(Acetyl-CoA) 2.13e-05 M, Vmax 0.0008033 mol s^-1 g^-1, concentration(L-Carnitine) 0.001 M, concentration(Acetyl-CoA) 1e-05 to 0.0002 M
  - Acetyl-CoA + L-Carnitine => O-Acetyl-L-carnitine + Coenzyme A; rate law Michaelis-Menten; pH 8, 37 °C; Km(L-Carnitine) 9.7e-05 M, concentration(Acetyl-CoA) 0.0001 M, Vmax 0.0008033 mol s^-1 g^-1, concentration(L-Carnitine) 0.0001 to 0.002 M
Homo sapiens: carnitine O-acetyltransferase (EC 2.3.1.7), CRAT (P43155). Source: Purification and properties of carnitine acetyltransferase from human liver (PMID 2351134).
  - Coenzyme A + O-Acetyl-L-carnitine => L-Carnitine + Acetyl-CoA; tissue liver; rate law Michaelis-Menten; pH 8, 25 °C; concentration(Coenzyme A) 0.00019 M, Vmax 0.0004517 mol s^-1 g^-1, Km(O-Acetyl-L-carnitine) 0.00042 M